Lyssavirus infection
KEGG disease H00378
Also called: Rabies-related virus infection
Category: Viral infectious disease

Lyssaviruses belong to the genus Lyssavirus, within the family Rhabdoviridae and the order Mononegavirales of -ssRNA viruses. The genus Lyssavirus currently includes rabies virus and 6 rabies-related viruses. Rabies-related lyssaviruses utilize mostly bats as their principal reservoir hosts as well as various terrestrial carnivores as terminal hosts. They can cause acute, fatal encephalitis similar to that seen with rabies virus infection of humans. There is no effective treatment.

## Pathogens
- Australian bat lyssavirus
- European bat lyssavirus 1
- European bat lyssavirus 2

## Classification
- Human diseases in ICD-11 classification > 01 Certain infectious or parasitic diseases > Viral infections of the central nervous system > 1C82  Rabies
- Genome-based classification of infectious diseases > Viral infections > Infections caused by -ssRNA viruses
- Infectious diseases by law in Japan [br08406.html]

## Comment
- 6 rabies-related viruses; 3 from Africa, Lagos bat virus Mokola virus and Duvenhage virus; European bat lyssaviruses 1 and 2; and Australian bat lyssavirus

## Cross-references
- ICD-11: 1C82

## References
- Banyard AC et al. Bats and lyssaviruses. Adv Virus Res 79:239-89 (2011) doi:10.1016/B978-0-12-387040-7.00012-3
- Fooks AR et al. European bat lyssaviruses: an emerging zoonosis. Epidemiol Infect 131:1029-39 (2003) doi:10.1017/S0950268803001481
- Paweska JT et al. Fatal human infection with rabies-related Duvenhage virus, South Africa. Emerg Infect Dis 12:1965-7 (2006) doi:10.3201/eid1212.060764
